E2F8: pathway-derived functional interactions
Reactome functional interaction network. Organism: Homo sapiens.

- E2F8 is functionally linked, without direction, to [same complex, shared input] E2F7.